One subsystem of OptFlux repository model iRR1083, a genome-scale metabolic model of Salmonella enterica subsp. enterica serovar Typhimurium str. LT2: 46 reactions and 40 genes.

reaction | equation | compartment | EC | gene rule | PMID
acetylornithine deacetylase | N2 Acetyl L ornithine + H2O -> Acetate + L Ornithine | cytosol | 3.5.1.16 | argE [STM4120] | -
ornithine carbamoyltransferase | Carbamoyl phosphate + L Ornithine <-> L Citrulline + H + Phosphate | cytosol | 2.1.3.3 | STM4465 or argI [STM4469] | -
arginine deiminase | L Arginine + H2O <-> L Citrulline + Ammonium | cytosol | 3.5.3.6 | STM4467 | -
ornithine decarboxylase | H + L Ornithine -> CO2 + Putrescine | cytosol | 4.1.1.17 | speC [STM3114] or speF [STM0701] | -
Putrescine Transaminase | 2 Oxoglutarate + Putrescine -> 4 Aminobutanal + L Glutamate | cytosol | 2.6.1.29, 2.6.1.82 | oat [STM3218] | -
aminobutyraldehyde dehydrogenase | 4 Aminobutanal + H2O + NAD+ -> 4 Aminobutanoate + 2 H + Nicotinamide adenine dinucleotide reduced | cytosol | 1.2.1.19 | ydcW [STM1597] | -
4 aminobutyrate transaminase | 4 Aminobutanoate + 2 Oxoglutarate -> L Glutamate + Succinic semialdehyde | cytosol | 2.6.1.19 | gabT [STM2792] | -
N acetylglutamate synthase | Acetyl CoA + L Glutamate -> N Acetyl L glutamate + CoA + H | cytosol | 2.3.1.1 | argA [STM2992] | -
acetylglutamate kinase | N Acetyl L glutamate + ATP -> N Acetyl L glutamyl 5 phosphate + ADP | cytosol | 2.7.2.8 | argB [STM4122] | -
N acetyl g glutamyl phosphate reductase | N Acetyl L glutamate 5 semialdehyde + NADP+ + Phosphate <-> N Acetyl L glutamyl 5 phosphate + H + Nicotinamide adenine dinucleotide phosphate reduced | cytosol | 1.2.1.38 | argC [STM4121] | -
acetylornithine transaminase | N2 Acetyl L ornithine + 2 Oxoglutarate <-> N Acetyl L glutamate 5 semialdehyde + L Glutamate | cytosol | 2.6.1.11 | argD [STM3468] | -
N acetylornithine deacetylase | N Acetyl L glutamate 5 semialdehyde + H2O -> Acetate + L Glutamate 5 semialdehyde | cytosol | - | argE [STM4120] | -
L glutamate 5 semialdehyde dehydratase spontaneous | L Glutamate 5 semialdehyde -> 1 Pyrroline 5 carboxylate + H + H2O | cytosol | - | - | -
1 pyrroline 5 carboxylate dehydrogenase | 1 Pyrroline 5 carboxylate + 2 H2O + NAD+ -> L Glutamate + H + Nicotinamide adenine dinucleotide reduced | cytosol | 1.5.1.12 | putA [STM1124] | -
glutamate 5 kinase | ATP + L Glutamate -> ADP + L Glutamate 5 phosphate | cytosol | 2.7.2.11 | proB [STM0321] | -
glutamate 5 semialdehyde dehydrogenase | L Glutamate 5 phosphate + H + Nicotinamide adenine dinucleotide phosphate reduced -> L Glutamate 5 semialdehyde + NADP+ + Phosphate | cytosol | 1.2.1.41 | proA [STM0322] | -
succinyldiaminopimelate transaminase | 2 Oxoglutarate + N Succinyl LL 2 6 diaminoheptanedioate <-> L Glutamate + N Succinyl 2 L amino 6 oxoheptanedioate | cytosol | 2.6.1.17 | argD [STM3468] | -
2 keto 4 methylthiobutyrate transamination | 2 keto 4 methylthiobutyrate + L Glutamate -> 2 Oxoglutarate + L Methionine | cytosol | 2.6.1.5, 2.6.1.57 | tyrB [STM4248] | -
Succinylornithine transaminase | 2 Oxoglutarate + N2 Succinyl L ornithine -> L Glutamate + N2 Succinyl L glutamate 5 semialdehyde | cytosol | 2.6.1.81 | astC [STM1303] | -
Succinylglutamic semialdehyde dehydrogenase | H2O + NAD+ + N2 Succinyl L glutamate 5 semialdehyde -> 2 H + Nicotinamide adenine dinucleotide reduced + N2 Succinyl L glutamate | cytosol | 1.2.1.71 | astD [STM1305] | -
Succinylglutamate desuccinylase | H2O + N2 Succinyl L glutamate -> L Glutamate + Succinate | cytosol | 3.5.1.96 | astE [STM1307] | -
pyrroline 5 carboxylate reductase | 1 Pyrroline 5 carboxylate + 2 H + Nicotinamide adenine dinucleotide phosphate reduced -> NADP+ + L Proline | cytosol | 1.5.1.2 | proC [STM0386] | -
proline oxidase | FAD + L Proline -> 1 Pyrroline 5 carboxylate + FADH2 + H | cytosol | 1.5.99.8 | putA [STM1124] | -
Prolyl tRNA synthetase | ATP + L Proline + tRNA Pro HOX -> AMP + Diphosphate + L Prolyl tRNA Pro | cytosol | 6.1.1.15 | proS [STM0242] | -
succinate semialdehyde dehydrogenase NADP | H2O + NADP+ + Succinic semialdehyde -> 2 H + Nicotinamide adenine dinucleotide phosphate reduced + Succinate | cytosol | 1.2.1.16 | gabD [STM2791] | -
spermidine synthase | S Adenosylmethioninamine + Putrescine -> 5 Methylthioadenosine + H + Spermidine | cytosol | 2.5.1.16 | speE [STM0166] | -
methylthioadenosine nucleosidase | 5 Methylthioadenosine + H2O -> 5 Methylthio D ribose + Adenine | cytosol | 3.2.2.16 | pfs [STM0207] | -
5 methylthioribose kinase | 5 Methylthio D ribose + ATP -> 5 Methylthio 5 deoxy D ribose 1 phosphate + ADP + H | cytosol | 2.7.1.100 | - | -
5 methylthioribose 1 phosphate isomerase | 5 Methylthio 5 deoxy D ribose 1 phosphate <-> 5 Methylthio 5 deoxy D ribulose 1 phosphate | cytosol | 5.3.1.23 | - | -
5 Methylthio 5 deoxy D ribulose 1 phosphate dehydratase | 5 Methylthio 5 deoxy D ribulose 1 phosphate -> 2 3 diketo5 methylthio 1 phosphopentane + H2O | cytosol | 4.2.1.109 | - | -
2 3 diketo 5 methylthio 1 phosphopentane degradation reaction | 2 3 diketo5 methylthio 1 phosphopentane + H2O + O2 -> 2 keto 4 methylthiobutyrate + Formate + 2 H + Phosphate | cytosol | - | - | -
2 keto 4 methylthiobutyrate transamination | 2 keto 4 methylthiobutyrate + L Glutamine + H + Nicotinamide adenine dinucleotide reduced -> L Glutamate + L Methionine + NAD+ | cytosol | - | yfdZ [STM2402] | -
2 3 diketo 5 methylthio 1 phosphopentane degradation reaction | 2 3 diketo5 methylthio 1 phosphopentane + 3 H2O -> 2 keto 4 methylthiobutyrate + Formate + 6 H + Phosphate | cytosol | - | - | -
Glutathionylspermidine synthetase | ATP + Reduced glutathione + Spermidine -> ADP + Glutathionylspermidine + H + Phosphate | cytosol | 6.3.1.8 | gsp [STM3139] | -
Glutathionylspermidine amidase | Glutathionylspermidine + H2O -> Reduced glutathione + Spermidine | cytosol | 3.5.1.78 | gsp [STM3139] | -
Spermidine acetyltransferase | Acetyl CoA + Spermidine -> N1 Acetylspermidine + CoA + H | cytosol | 2.3.1.57 | speG [STM1502] | -
Spermidine acetyltransferase N8 | Acetyl CoA + Spermidine -> N8 Acetylspermidine + CoA + H | cytosol | 2.3.1.57 | speG [STM1502] | -
Adenosylmethionine decarboxylase | S Adenosyl L methionine + H <-> S Adenosylmethioninamine + CO2 | cytosol | 4.1.1.50 | speD [STM0165] | -
argininosuccinate lyase | N omega L Arginino succinate <-> L Arginine + Fumarate | cytosol | 4.3.2.1 | argH [STM4123] | -
arginine decarboxylase | L Arginine + H -> Agmatine + CO2 | cytosol | 4.1.1.19 | speA [STM3086] or adi [STM4296] | -
agmatinase | Agmatine + H2O -> Putrescine + Urea | cytosol | 3.5.3.11 | speB [STM3078] | -
Arginyl tRNA synthetase | L Arginine + ATP + tRNA Arg HOX -> AMP + L Arginyl tRNA Arg + Diphosphate | cytosol | 6.1.1.19 | argS [STM1909] | -
Arginine succinyltransferase | L Arginine + Succinyl CoA -> CoA + H + N2 Succinyl L arginine | cytosol | 2.3.1.109 | astA [STM1304] | -
Succinylarginine dihydrolase | 2 H + 2 H2O + N2 Succinyl L arginine -> CO2 + 2 Ammonium + N2 Succinyl L ornithine | cytosol | 2.6.1.69 | astB [STM1306] | -
Carbamate kinase | ATP + CO2 + Ammonium -> ADP + Carbamoyl phosphate + 2 H | cytosol | 2.7.2.2 | STM4466 or arcC [STM0532] | -
carbamoyl phosphate synthase glutamine hydrolysing | 2 ATP + L Glutamine + H2O + Bicarbonate -> 2 ADP + Carbamoyl phosphate + L Glutamate + 2 H + Phosphate | cytosol | 6.3.5.5 | carA [STM0066] and carB [STM0067] | -

Subsystem: Arginine and Proline Metabolism